Pathway figure: Synthesis of Biologically Relevant 1,2,3- and 1,3,4-Triazoles: From Classical Pathway to Green Chemistry
Paper: Synthesis of Biologically Relevant 1,2,3- and 1,3,4-Triazoles: From Classical Pathway to Green Chemistry. Lori Gonnet, et al. Molecules. 2021 Sep;26(18):5667. PMC8464795, S11
Candidate Homo sapiens genes, from OCR of the figure and alias matching: SAFB, BCL2L13, PIWIL2, PARP9, A2ML1

Caption: Synthesis of triazolyl compounds from Quinine.
